EC 1.1.1.349: norsolorinic acid ketoreductase

Reaction catalysed:
- (1'S)-averantin + NADP(+) = norsolorinic acid + NADPH + H(+)
Comments:
- Involved in the synthesis of aflatoxins in the fungus Aspergillus parasiticus.
Class: Oxidoreductases (EC 1.-.-.-) > Acting on the CH-OH group of donors (EC 1.1.-.-) > With NAD(+) or NADP(+) as acceptor (EC 1.1.1.-)
Rhea reactions: (1'S)-averantin + NADP(+) = norsolorinic acid + NADPH + H(+) (RHEA:35447)
Pathways recorded on its proteins:
- Mycotoxin biosynthesis; aflatoxin biosynthesis (1)
- Mycotoxin biosynthesis (1)
- Mycotoxin biosynthesis; sterigmatocystin biosynthesis (1)

Swiss-Prot proteins (3 in 3 organisms):
- Aspergillus nidulans (strain FGSC A4 / ATCC 38163 / CBS 112.46 / NRRL 194 / M139) (Emericella nidulans): stcE (Q00674)
- Aspergillus parasiticus (strain ATCC 56775 / NRRL 5862 / SRRC 143 / SU-1): aflD (Q00278)
- Dothistroma septosporum (strain NZE10 / CBS 128990) (Red band needle blight fungus) (Mycosphaerella pini): Nor1 (M2Y1A3)
